# L-arabinose-binding periplasmic protein (araF, UniProt P02924)

Organism: Escherichia coli K-12

## Function
Carbohydrate transport and metabolism. Involved in the high-affinity L-arabinose membrane transport system. Binds with high affinity to arabinose, but can also bind D-galactose (approximately 2-fold reduction) and D- fucose (approximately 40-fold reduction).

## Reactions it takes part in
L-arabinose binding preprotein => L-arabinose-binding periplasmic protein